Large ribosomal subunit biogenesis complex
Organism: Homo sapiens
Source: HGNC, mainclass

Members (6):
LAS1L, NOL9, PELP1, SENP3, TEX10, WDR18